Deleted entry
EC 2.7.8.16
Class: Transferases > Transferring phosphorus-containing groups > Transferases for other substituted phosphate groups

Comment:
- Deleted entry: 1-alkyl-2-acetylglycerol choline phosphotransferase. Now included with EC 2.7.8.2 diacylglycerol cholinephosphotransferase

History:
- EC 2.7.8.16 created 1983, deleted 1986
